One subsystem of OptFlux repository model iCyn731, a genome-scale metabolic model of an organism that the file does not name: 12 reactions and 20 genes.
The model file names no subsystems; reactions are grouped by the subsystem or pathway that their identifiers have in BiGG, VMH, KEGG or MetaCyc, so a group may be only a fragment of its pathway.

1. NAD(P) transhydrogenase, EC 1.6.1.1
   NADH [cytosol] + NADP [cytosol] + 2 H+ [periplasm] → NAD [cytosol] + 2 H+ [cytosol] + NADPH [cytosol]
   Genes: Cyan7425_2243 and Cyan7425_2241

2. NADH dehydrogenase 2 (plastoquinone-8) (tilacoide), EC 1.6.99.3
   NADH [cytosol] + H+ [cytosol] + Plastoquinone A [thylakoid Lumen] → NAD [cytosol] + Plastoquinol-9 [thylakoid Lumen]
   Genes: Cyan7425_1446

3. succinate dehydrogenase (tilacoild), EC 1.3.99.1
   Succinate [cytosol] + Plastoquinone A [thylakoid Lumen] → Fumarate [cytosol] + Plastoquinol-9 [thylakoid Lumen]
   Genes: (Cyan7425_1569) and (Cyan7425_1283)

4. NAD(P)H dehydrogenase (plastoquinone-8 & 3 protons) (tilacoide), EC 1.6.5.2
   4 H+ [cytosol] + NADPH [cytosol] + Plastoquinone A [thylakoid Lumen] → NADP [cytosol] + 3 H+ [thylakoid Lumen] + Plastoquinol-9 [thylakoid Lumen]
   Genes: (Cyan7425_4172) and (Cyan7425_1667) and (Cyan7425_1668 or Cyan7425_4173) and (Cyan7425_1859) and (Cyan7425_3394)

5. NAD(P)H dehydrogenase (plastoquinone-8 & 3 protons) (tilacoide), EC 1.6.5.2
   NADH [cytosol] + 4 H+ [cytosol] + Plastoquinone A [thylakoid Lumen] → NAD [cytosol] + 3 H+ [thylakoid Lumen] + Plastoquinol-9 [thylakoid Lumen]
   Genes: (Cyan7425_4172) and (Cyan7425_1667) and (Cyan7425_1668 or Cyan7425_4173) and (Cyan7425_1859) and (Cyan7425_3394)

6. cytochrome c oxidase, synechocystis (2 protons), EC 1.9.3.1
   4 H+ [cytosol] + 2 Ferrocytochrome c6 [periplasm] + 0.5 O2 [periplasm] → 2 H+ [periplasm] + 2 Ferricytochrome c6 [periplasm] + H2O [periplasm]
   Genes: (Cyan7425_1211 or Cyan7425_3958) and (Cyan7425_1213 or Cyan7425_3956) and (Cyan7425_3957 or Cyan7425_1212)

7. cytochrome b6/f complex periplasm, EC 1.10.9.1
   2 H+ [cytosol] + 2 Ferricytochrome c6 [periplasm] + Plastoquinol-9 [periplasm] → 4 H+ [periplasm] + 2 Ferrocytochrome c6 [periplasm] + Plastoquinone A [periplasm]
   Genes: Cyan7425_1419

8. NAD(P)H dehydrogenase (plastoquinone-8 & 3 protons) (periplasm), EC 1.6.5.2
   4 H+ [cytosol] + NADPH [cytosol] + Plastoquinone A [periplasm] → NADP [cytosol] + 3 H+ [periplasm] + Plastoquinol-9 [periplasm]
   Genes: (Cyan7425_4172) and (Cyan7425_1667) and (Cyan7425_1668 or Cyan7425_4173) and (Cyan7425_1859) and (Cyan7425_3394)

9. cytochrome b6/f complex periplasm, EC 1.10.9.1
   2 H+ [cytosol] + 2 Oxidized plastocyanin [periplasm] + Plastoquinol-9 [periplasm] → 4 H+ [periplasm] + 2 Reduced plastocyanin [periplasm] + Plastoquinone A [periplasm]
   Genes: Cyan7425_1419

10. NAD(P)H dehydrogenase (plastoquinone-8 & 3 protons) (periplasm), EC 1.6.5.2
   NADH [cytosol] + 4 H+ [cytosol] + Plastoquinone A [periplasm] → NAD [cytosol] + 3 H+ [periplasm] + Plastoquinol-9 [periplasm]
   Genes: (Cyan7425_4172) and (Cyan7425_1667) and (Cyan7425_1668 or Cyan7425_4173) and (Cyan7425_1859) and (Cyan7425_3394)

11. cytochrome oxidase bd (plastocianine-8: 2 protons) (periplasm)
   0.5 O2 + Plastoquinol-9 → H2O + Plastoquinone A  (periplasm)
   Genes: Cyan7425_3998 and Cyan7425_3997

12. cytochrome c oxidase, synechocystis (2 protons periplasm), EC 1.9.3.1
   4 H+ [cytosol] + 0.5 O2 [periplasm] + 2 Reduced plastocyanin [periplasm] → 2 H+ [periplasm] + H2O [periplasm] + 2 Oxidized plastocyanin [periplasm]
   Genes: (Cyan7425_1211 or Cyan7425_3958) and (Cyan7425_1213 or Cyan7425_3956) and (Cyan7425_3957 or Cyan7425_1212)

Subsystem: Oxidative Phosphorylation